Reaction class: N2b-N2b:*-O3a:C8y+N2b-C8y+N2b
KEGG reaction class RC01122 (atom-type changes at the reaction centre, the different atoms and the matched atoms)

Substrate-product pairs:
para-(Dimethylamino)azobenzene / 4-(Dimethylamino)phenylazoxybenzene

Reactions:
para-(Dimethylamino)azobenzene + NADP+ + H2O <=> 4-(Dimethylamino)phenylazoxybenzene + NADPH + H+ (R04303)
